Reaction: ATP + beta-Alanine + N(pai)-Methyl-L-histidine <-> Diphosphate + AMP + beta-Alanyl-N(pai)-methyl-L-histidine (SABIO-RK)